Organism: Staphylococcus aureus (strain MSSA476)

Sub-pathway: chorismate from D-erythrose 4-phosphate and phosphoenolpyruvate
Step 2 of 7: 3-dehydroquinate synthase, gene aroB (SAS1408), UniProt Q6G997, EC 4.2.3.4
  7-phospho-2-dehydro-3-deoxy-D-arabino-heptonate = 3-dehydroquinate + phosphate [RHEA:21968]
  Cofactors: NAD(+), Co(2+), Zn(2+)
  Location: Cytoplasm
  Evidence for the pathway: by sequence model
Step 3 of 7: 3-dehydroquinate dehydratase, gene aroD (SAS0769), UniProt Q6GB27, EC 4.2.1.10
  3-dehydroquinate = 3-dehydroshikimate + H2O [RHEA:21096]
  Function: Involved in the third step of the chorismate pathway, which leads to the biosynthesis of aromatic amino acids. Catalyzes the cis-dehydration of 3-dehydroquinate (DHQ) and introduces the first double bond of the aromatic ring to yield 3-dehydroshikimate.
  Evidence for the pathway: by sequence model
Step 4 of 7: Shikimate dehydrogenase (NADP(+)), gene aroE (SAS1533), UniProt Q6G8X2, EC 1.1.1.25
  shikimate + NADP(+) = 3-dehydroshikimate + NADPH + H(+) [RHEA:17737]
  Function: Involved in the biosynthesis of the chorismate, which leads to the biosynthesis of aromatic amino acids. Catalyzes the reversible NADPH linked reduction of 3-dehydroshikimate (DHSA) to yield shikimate (SA).
  Evidence for the pathway: by sequence model
Step 5 of 7: Shikimate kinase, gene aroK (SAS1476), UniProt Q6G928, EC 2.7.1.71
  shikimate + ATP = 3-phosphoshikimate + ADP + H(+) [RHEA:13121]
  Cofactors: Mg(2+)
  Location: Cytoplasm
  Evidence for the pathway: by sequence model
Step 6 of 7: 3-phosphoshikimate 1-carboxyvinyltransferase, gene aroA (SAS1407), UniProt Q6G998, EC 2.5.1.19
  3-phosphoshikimate + phosphoenolpyruvate => 5-O-(1-carboxyvinyl)-3-phosphoshikimate + phosphate [RHEA:21256]
  Location: Cytoplasm
  Evidence for the pathway: by sequence model
Step 7 of 7: Chorismate synthase, gene aroC (SAS1409), UniProt Q6G996, EC 4.2.3.5
  5-O-(1-carboxyvinyl)-3-phosphoshikimate = chorismate + phosphate [RHEA:21020]
  Cofactors: FMNH2
  Evidence for the pathway: by sequence model

Pathway: chorismate biosynthesis (metabolic intermediate biosynthesis) in Staphylococcus aureus (strain MSSA476).
